Platelet aggregation enabled by sel1l Drer
Organism: Danio rerio
Type: Gene Ontology causal activity model

Activities:
1. activity of sel1l [mutant phenotype: PMID 41697739]
   is causally upstream of or within platelet aggregation [mutant phenotype: PMID 41697739]

Gene products: sel1l